Curated chemical-gene interactions, Comparative Toxicogenomics Database
Organism: Danio rerio

The compound affects the expression of mRNA:
- or42d3 (PMID 28963076)

Compound: cefathiamidine (MeSH C018866)
